Incorporating Transcriptomic-Metabolomic analysis reveal the effect of ultrasound on ethanol production in Saccharomyces Cerevisiae
Incorporating Transcriptomic-Metabolomic analysis reveal the effect of ultrasound on ethanol production in Saccharomyces Cerevisiae. Yao Yang, et al. Ultrason Sonochem. 2021 Nov;79:105791. PMC8560834, F8

The pathway map of ethanol synthesis Genes and metabolites marked in blue represent down-regulation (P < 0.05), genes and metabolites marked in red represent up-regulation (P < 0.05).

Automatic matches of the figure's words to Homo sapiens gene names (unchecked): TDH, PDC, MDH2
